Comparison of abundance for gene function involved in methane metabolism
Exploratory Analysis of the Microbiological Potential for Efficient Utilization of Fiber Between Lantang and Duroc Pigs. Penghui Cheng, et al. Front Microbiol. 2018;9:1342. PMC6023970, F2

Comparison of abundance for gene function involved in methane metabolism. Red and Green represent the Duroc group (DR) and the Lantang group (LT), respectively. Asterisk (∗) denotes P < 0.05. The dashed line represents Minor metabolic pathway in methane metabolism from KEGG reference pathway.

Possible Homo sapiens genes, matched automatically to the figure's text: ADA
